Type: synthetic organic

Targets:
cytochrome b-245 beta chain [CYBB] (inhibitor, inhibition; pKi 5.8; human; PMID 20942471)
NADPH oxidase 1 [NOX1] (inhibitor, inhibition, selective; pKi 6.8; human; PMID 20942471)
NADPH oxidase 4 [NOX4] (inhibitor, inhibition, selective; pKi 6.8; human; PMID 20942471)

Ligand: GKT136901